Salvage Pathway in an organism that the file does not name
Subsystem of OptFlux repository model iAP358, a genome-scale metabolic model of an organism that the file does not name. It holds 11 reactions.

1. nucA
   dAMP + H2O -> deoxyadenosine + phosphate  (cytoplasm)

2. nucA
   H2O + dGMP -> deoxyguanosine + phosphate  (cytoplasm)

3. nucA
   H2O + XMP -> xanthosine + phosphate  (cytoplasm)

4. nucA
   H2O + GMP -> guanosine + phosphate  (cytoplasm)

5. nucA
   H2O + AMP -> adenosine + phosphate  (cytoplasm)

6. nucA
   H2O + IMP -> inosine + phosphate  (cytoplasm)

7. nucA
   H2O + dTMP -> thymidine + phosphate  (cytoplasm)

8. nucA
   H2O + dUMP -> deoxyuridine + phosphate  (cytoplasm)

9. nucA
   CMP + H2O -> phosphate + cytidine  (cytoplasm)

10. nucA
   H2O + UMP -> uridine + phosphate  (cytoplasm)

11. nucA
   H2O + dCMP -> deoxycytidine + phosphate  (cytoplasm)